Pathway: LPS lipid A biosynthesis
Organism: Campylobacter concisus (strain 13826)

Class: Bacterial outer membrane biogenesis

Member: Bifunctional protein GlmU, gene glmU (Ccon26_07090), UniProt A7ZCS8, EC 2.7.7.23, 2.3.1.157
  alpha-D-glucosamine 1-phosphate + acetyl-CoA = N-acetyl-alpha-D-glucosamine 1-phosphate + CoA + H(+) [RHEA:13725]
  N-acetyl-alpha-D-glucosamine 1-phosphate + UTP + H(+) = UDP-N-acetyl-alpha-D-glucosamine + diphosphate [RHEA:13509]
  Cofactors: Mg(2+)
  Location: Cytoplasm
  Evidence for the pathway: by sequence model
Member: UDP-3-O-acylglucosamine N-acyltransferase, gene lpxD (Ccon26_08690), UniProt A7ZD79, EC 2.3.1.191
  a UDP-3-O-[(3R)-3-hydroxyacyl]-alpha-D-glucosamine + a (3R)-hydroxyacyl-[ACP] = a UDP-2-N,3-O-bis[(3R)-3-hydroxyacyl]-alpha-D-glucosamine + holo-[ACP] + H(+) [RHEA:53836]
  Evidence for the pathway: by sequence model
